Possible Homo sapiens genes, matched automatically to the figure's text: SMAD3, ARNT, AHR, MMP1, IDO1, ACE2, TGFBI, ACE, NAMPT

Caption: Networks in CKD pathogenesis. TGF-β1 pathway: TGF-β1 signaling is initiated through serine/threonine kinase receptors, TGF-β1 receptor (TβR)-I and TβRII. TGF-β binding to TβRII recruits TβRI to form a receptor heterodimer, which is phosphorylated. SMAD2 and SMAD3 are recruited to the receptor heterodimer and are also phosphorylated. SMAD2 and SMAD3 co-localize with SMAD4 and translocate to the nucleus to activate genes, such as collagen and TGF-β1. ACE2 activity promotes the production of SMAD7, potentially via Ang-(1–7)-induced Mas or AT2R receptor signals. SMAD7 is a negative regulator of TGF-β1 by recruiting E3 ligases to TβRI and blocking TβRI-induced SMAD2/3 phosphorylation. Ligand activated AHR antagonizes TGF-β1 and collagen gene expression and protein production, which are associated with fibrosis. Ligand activated AHR also induces the degradation of collagen through the production of matrix metalloproteinase-1 (MMP1). Renin angiotensin aldosterone system (RAAS): Angiotensin I (Ang I) is cleaved by angiotensin converting enzyme (ACE) into Ang II. The binding of Ang II to AT1R or AT2R promotes the stable expression of HIF-1α and hypoxic responses. The ACE homolog, ACE2, inactivates Ang II by cleaving and processing Ang I and Ang II into Ang-(1–7), which is a ligand for the Mas receptor and AT2R. AHR regulates the expression of ACE2 and Mas. AT2R activation promotes TβRII degradation, inhibiting TGF-β1 signals. NAD de novo biosynthesis pathway (also known as the kynurenine pathway): Tryptophan catabolism is the defining feature of this pathway. The rate limiting enzymes are indoleamine dioxygenase (IDO) and tryptophan dioxygenase (TDO). IDO1 is induced by AHR:ARNT transcriptional activation of the IDO promoter and promotes the production of kynurenine, which can be released as a cytokine. A series of additional enzymes (highlighted in white) catalyze the production of immunomodulatory and neuroregulatory molecules that are further processed into NAD. Anaerobic metabolism: The production of adenosine triphosphate (ATP) in the absence of oxygen occurs through enzymatic reactions in glycolysis and results in the production of lactate and the increased formation of NADH relative to NAD. Enzymes in this pathway are regulated by HIF-1α activated genes (highlighted in orange), which can be stabilized by the RAAS. NAD salvage pathway: The primary source of mammalian NAD is from the recycling nicotinamide, which is the amide version of vitamin B3 and a by-product from the enzymatic activity of Poly-ADP-ribose polymerases (PARPs) and sirtuins. The rate limiting enzyme is nicotinamide phosphoribosyltransferase (NAMPT), which is transcriptionally activated by HIF-2α and functions as an extracellular cytokine. Indicators of disruption in homeostasis: Factors and conditions along these pathways are induced during CKD pathogenesis.
Paper: Aryl Hydrocarbon Receptor Mechanisms Affecting Chronic Kidney Disease. Colleen S. Curran, et al. Front Pharmacol. 2022;13:782199. PMC8882872, F3
Pathway figure: Aryl Hydrocarbon Receptor Mechanisms Affecting Chronic Kidney Disease
